NASP (Homo sapiens): relations recorded in Comparative Toxicogenomics Database
Pathway Commons computed the links between genes from records about chemicals. Many just mean that two genes share a chemical or a treatment in the cited papers.

NASP has its expression controlled by ESR1 [PMID 20884965]; FGF2 [PMID 37664457]; NOG [PMID 27188386]; TP53 [PMID 15016801].
NASP has its state changed by OGA.
NASP is affected by (-)-demecolcine [PMID 23649840]; 2,2',4,4'-Tetrabromodiphenyl ether [PMID 19095052, 31675489]; 2,3,7,8-tetrachlorodibenzodioxine [PMID 21570461, 22574217]; 2,4,6-tribromophenol [PMID 31675489]; 2,4-dibromophenyl 2,4,6-tribromophenyl ether [PMID 31675489]; 2-amino-14,16-dimethyloctadecan-3-ol [PMID 32044396]; 3,3',5,5'-tetrabromobisphenol A [PMID 31675489]; 5-fluorouracil; Copper [PMID 20971185]; Enterolactone [PMID 19167446]; FR900359 [PMID 37730182]; Resveratrol [PMID 19167446, 19371625]; Selenium [PMID 19244175]; Vincristine [PMID 23649840]; acrolein [PMID 32699268]; all-trans-retinoic acid [PMID 21934132, 33167477]; alpha-pinene [PMID 32699268]; aristolochic acid A [PMID 33212167]; azathioprine [PMID 22623647]; benzo[a]pyrene [PMID 15034205, 21632981]; benzo[a]pyrene diol epoxide I [PMID 19150397, 20382639]; bis(2-ethylhexyl) phthalate [PMID 31163220]; bisphenol A [PMID 25181051, 29275510, 30816183, 30903817, 31675489, 33221593 and 2 more]; caffeine [PMID 35688186]; calcitriol [PMID 21592394].
NASP is affected by carbamazepine [PMID 25979313]; clothianidin [PMID 31626844]; cobalt dichloride [PMID 19376846]; coumarin [PMID 35688186]; coumestrol [PMID 19167446]; cyclosporin A [PMID 21632981, 25562108]; decabromodiphenyl ether [PMID 31675489]; diethylstilbestrol [PMID 36621641]; dorsomorphin [PMID 27188386]; doxorubicin [PMID 29385562]; enzyme inhibitor [PMID 23301498]; ethanol [PMID 28986285]; folic acid [PMID 21867686]; geldanamycin [PMID 26705709]; genistein [PMID 20884965]; geraniol [PMID 27683099]; isobutanol [PMID 29432896]; ivermectin [PMID 32959892]; ketoconazole [PMID 36621641]; methylmercury chloride [PMID 23179753, 27188386, 28001369]; ozone [PMID 32699268]; phenobarbital [PMID 19159669, 23091169]; phenylmercury acetate [PMID 26272509, 27188386]; piroxicam [PMID 21858171]; ribonucleotide.
NASP is affected by sodium arsenite [PMID 25493608, 34032870]; sunitinib [PMID 31533062]; testosterone [PMID 21592394]; thimerosal [PMID 27188386]; triadimefon [PMID 26705709]; troglitazone [PMID 19140230]; valproic acid [PMID 28001369, 29154799]; venlafaxine hydrochloride [PMID 16341940]; volatile organic compound [PMID 32699268]; vorinostat [PMID 27188386].